MNXR160304: Phosphatidate phosphatase (18:0/14:0)

Reaction: 1,2-Diacyl-sn-glycerol(18:0/14:0) + phosphate = 1-octadecanoyl-2-tetradecanoyl-sn-glycerol-3-phosphate + H2O
Not balanced or not checked.

The same reaction in each source database:
- BiGG PAPA_STC_MYRS_c (Phosphatidate phosphatase (18:0/14:0)): Phosphate + 1,2-Diacyl-sn-glycerol(18:0/14:0) = H2O H2O + 1-octadecanoyl-2-tetradecanoyl-sn-glycerol-3-phosphate
